Alizarin Red S
Homo sapiens, Comparative Toxicogenomics Database, MeSH C004468

Alizarin Red S binds to protein:
- ALB (PMID 18968587)
